dTDP-3-acetamido-α-D-fucose biosynthesis

Source: MetaCyc pathway diagram

Processes:
1. α-D-glucopyranose 1-phosphate + dTTP + H+ <=> diphosphate + dTDP-α-D-glucose
   catalysed by: RmlA; JadQ; Gtt; OleS; MegL; GerD; glucose-1-phosphate thymidylyltransferase; RfbA; RffH; RfbA (needs or is activated by Mg2+) (inhibited by diphosphate, dTDP-β-L-rhamnose, UDP-D-glucose, dTDP-α-D-glucose); NovV; MtmD; DnmL
2. dTDP-α-D-glucose => dTDP-4-dehydro-6-deoxy-α-D-glucopyranose + H2O
   catalysed by: JadT; GerE; RavE; OleE; RmlB; DesIV; DnmM; RffG; Gdh (needs or is activated by NAD+) (inhibited by dTDP, dTTP); MegM; Gdh (needs or is activated by NAD+); dTDP-glucose 4,6-dehydratase; RfbB (needs or is activated by NAD+) (inhibited by TDP-6-deoxy-D-glucose, R'C(R)SH); MtmE; NovT; dTDP-glucose-4,6-dehydratase
3. dTDP-4-dehydro-6-deoxy-α-D-glucopyranose => dTDP-3-dehydro-6-deoxy-α-D-galactopyranose
   catalysed by: FdtD; dTDP-6-deoxy-3,4-keto-hexulose isomerase; FdtA
4. dTDP-3-dehydro-6-deoxy-α-D-galactopyranose + glu <=> 2-oxoglutarate + dTDP-3-amino-3,6-dideoxy-α-D-galactopyranose
   catalysed by: FdtB; dTDP-3-amino-3,6-dideoxy-α-D-galactopyranose transaminase
5. dTDP-3-amino-3,6-dideoxy-α-D-galactopyranose + acetyl-CoA => dTDP-3-acetamido-α-D-fucose + coenzyme A + H+
   catalysed by: FdtC; FdtD

Identifier: PWY-6953
